Ortholog: sugar lactone lactonase
KEGG ortholog K22217

[Functional classification]
  KEGG Orthology (KO) > Not Included in Pathway or Brite > Unclassified: metabolism > Carbohydrate metabolism

[Cross-references]
  COG: COG3386

[References]
  Geddes BA and Oresnik IJ. Inability to catabolize galactose leads to increased ability to compete for nodule occupancy in Sinorhizobium meliloti. J Bacteriol 194:5044-53 (2012) doi:10.1128/JB.00982-12
